SIR3 (SGD:S000004434)
GO-CAM causal activity model. Organism: Saccharomyces cerevisiae S288C.

Annotated activities:
- SIR3 has chromatin binding [direct assay: PMID 18195043]
- SIR3 has double-stranded DNA binding [direct assay: PMID 19099415]
- SIR3 acts in establishment of protein-containing complex localization to telomere (input telomerase holoenzyme complex) [mutant phenotype: PMID 26218225]
- SIR3 acts in subtelomeric heterochromatin formation [mutant phenotype: PMID 1913809]
- SIR3 acts in heterochromatin formation [mutant phenotype: PMID 16908543]
- SIR3 acts in double-strand break repair via nonhomologous end joining [mutant phenotype: PMID 9501103]
- SIR3 acts in silent mating-type cassette heterochromatin formation [mutant phenotype: PMID 3297920]
- SIR3 acts in nuclear-transcribed mRNA catabolic process, non-stop decay [mutant phenotype: PMID 17660569]
- SIR3 acts in telomere tethering at nuclear periphery [mutant phenotype: PMID 27122604]
- SIR3 has nucleosome binding [direct assay: PMID 19217406]
- SIR3 has single-stranded DNA binding [direct assay: PMID 19099415]
Other statements:
- SIR3 (located in chromosome, telomeric region (adjacent to nuclear periphery)) [mutant phenotype: PMID 27122604]
- SIR3 (located in chromosome, telomeric region) [direct assay: PMID 9710643]
- SIR3 (located in heterochromatin) [direct assay: PMID 20176978]
- SIR3 (located in mitochondrion) [high throughput direct assay: PMID 14576278]
- SIR3 (located in nucleolus) [direct assay: PMID 9150138]
- SIR3 (part of chromatin silencing complex) [direct assay: PMID 9122169]